A KEGG ortholog group

## Reactions catalysed
  Phosphatidylglycerol + GalGlc-DAG <=> 1,2-Diacyl-sn-glycerol + GroP-Gal-Glc-DAG (R12810)

## Pathways
  Teichoic acid biosynthesis (map00552)

This ortholog is lipoteichoic acid primase.
KEGG ortholog K25599
Symbol: ltaP
